# cis-2,3-Dihydrodiol 1,1,1-trichloro-2,2-bis(4'-chlorophenyl)ethane + NAD+ <=> 2,3-Dihydroxy-1,1,1-trichloro-2,2-bis(4'-chlorophenyl)ethane + NADH + H+
KEGG reaction R05395

## Equation
cis-2,3-Dihydrodiol 1,1,1-trichloro-2,2-bis(4'-chlorophenyl)ethane + NAD+ <=> 2,3-Dihydroxy-1,1,1-trichloro-2,2-bis(4'-chlorophenyl)ethane + NADH + H+

## Compounds
* NAD+ (C00003, C21H28N7O14P2)
* NADH (C00004, C21H29N7O14P2)
* H+ (C00080, H)
* cis-2,3-Dihydrodiol 1,1,1-trichloro-2,2-bis(4'-chlorophenyl)ethane (C06649, C14H11Cl5O2)
* 2,3-Dihydroxy-1,1,1-trichloro-2,2-bis(4'-chlorophenyl)ethane (C06650, C14H9Cl5O2)

## Substrate-product pairs
* NAD+ / NADH (RC00001)
* cis-2,3-Dihydrodiol 1,1,1-trichloro-2,2-bis(4'-chlorophenyl)ethane / 2,3-Dihydroxy-1,1,1-trichloro-2,2-bis(4'-chlorophenyl)ethane (RC00057)

## Enzymes
* (EC 1.3.1.-)

## Comment
* cis-2,3-dihydrodiol DDT dehydrogenase
* NADPH (see R05396)
